AAC3 (SGD:S000000289)
GO-CAM causal activity model. Organism: Saccharomyces cerevisiae S288C.

Annotated activities:
- AAC3 has ATP:ADP antiporter activity [sequence alignment: PMID 2165073]
- AAC3 acts in anaerobic respiration [genetic interaction: PMID 1915842]
- AAC3 acts in heme transport [mutant phenotype: PMID 18728780]
- AAC3 acts in transmembrane transport [sequence alignment: PMID 2165073]
Other statements:
- AAC3 (located in mitochondrial inner membrane) [sequence alignment: PMID 2165073]
- AAC3 (located in mitochondrion) [high throughput direct assay: PMID 16823961]